hydrogen cyanide (Homo sapiens): relations recorded in Recon X
These relations were computed from reaction records, so a cited paper may support only one of the underlying steps.

hydrogen cyanide is produced from hydrogensulfite [PMID 1953758, 9070219]; thiocyanate [PMID 1953758, 9070219].
hydrogen cyanide is used to produce hydrogensulfite [PMID 1953758, 9070219]; pyruvate [PMID 3526995, 4828222, 10506943, 12871026, 18872649, 19625201 and 6 more]; thiocyanate [PMID 1953758, 3526995, 4828222, 9070219, 10506943, 12871026 and 8 more].
hydrogen cyanide reacts with 3-mercaptopyruvate [PMID 4828222]; thiosulfate(2-) [PMID 1953758, 9070219].